chalcone epoxide
Equus caballus, Comparative Toxicogenomics Database, MeSH C028770

Chalcone epoxide results in decreased activity of protein:
- BCHE (PMID 30431690)
